CYP4Z1 (Homo sapiens): relations recorded in Comparative Toxicogenomics Database
Pathway Commons computed the links between genes from records about chemicals. Many just mean that two genes share a chemical or a treatment in the cited papers.

CYP4Z1 catalyses a step that precedes the step catalysed by CYP4A11 [PMID 22841774, 23747687].
CYP4Z1 changes the state of ALB [PMID 22841774, 25451573]; BID [PMID 18413660, 22841774]; NOD2 [PMID 18413660, 22841774]; PPARA [PMID 10403814, 22841774].
CYP4Z1 controls expression of TIMP2; VEGFA.
CYP4Z1 controls production of 20-HETE [PMID 22841774]; dodecanoic acid [PMID 22841774]; tetradecanoic acid [PMID 22841774].
CYP4Z1 is affected by CGP 52608 [PMID 28238834]; HET0016 [PMID 22841774]; U0126 [PMID 22841774]; aflatoxin B1 [PMID 27153756]; aristolochic acid A [PMID 33212167]; bis(2-ethylhexyl) phthalate [PMID 31163220]; butanal [PMID 26079696]; dexamethasone [PMID 15797250]; hydralazine [PMID 17183730]; mifepristone [PMID 15797250]; progesterone [PMID 15797250]; sodium arsenite [PMID 29301061]; valproic acid [PMID 17183730]; wortmannin [PMID 22841774].
CYP4Z1 is in a complex with RORA.